BNA2 (SGD:S000003839)
Organism: Saccharomyces cerevisiae S288C
Type: Gene Ontology causal activity model

Annotated activities:
- BNA2 has indoleamine 2,3-dioxygenase activity [PMID 21170645]
- BNA2 acts in 'de novo' NAD+ biosynthetic process from L-aspartate [PMID 12062417]
Other statements:
- BNA2 (located in cytoplasm) [PMID 11914276]